Mannose type O-glycan biosynthesis (SABIO-RK pathway)

1. CTP + D-Ribitol 5-phosphate <-> Diphosphate + CDPribitol
   D-ribitol-5-phosphate cytidylyltransferase (EC 2.7.7.40): Haemophilus influenzae bcs1 (Q48230); Staphylococcus aureus tarJ' (Q2G1C4), tarI' (Q2G2C4)